A pathway in Homo sapiens.

Steps of the pathway (the order is not curated; it follows the arrows of the diagram):
1. Cholesterol ester => Cholesterol ester (catalysed by SCARB1; Source: KEGG Pathway map04979)
2. Cholesterol ester => Cholesterol ester (Source: KEGG Pathway map04979)
3. Cholesterol ester => Cholesterol ester (catalysed by APOE:LRP1 complex; WikiPathways WP5304)
4. Cholesterol ester -> Cholesterol (catalysed by LIPA; WikiPathways WP5304)
5. Cholesterol => Cholesterol (catalysed by NPC2, STARD3:VDAC1 complex, TSPO; WikiPathways WP5304)
6. Cholesterol => Cholesterol (catalysed by NPC2, STARD3:VAPA complex, NPC1:OSBPL5 complex; WikiPathways WP5304)
7. Cholesterol => Cholesterol (catalysed by VDAC1:STAR complex, TSPO; WikiPathways WP5304)
8. Cholesterol -> Cholesterol ester (catalysed by SOAT (SOAT1, SOAT2); Source: KEGG Pathway map04979)
9. Cholesterol => Cholesterol
10. Cholesterol -> [Cell membranes]
11. Cholesterol -> Cholesterol (catalysed by ABCA1; WikiPathways WP5304)
12. Cholesterol -> [Nascent HDL] (also taking part, side not shown in the drawing: Phospholipids; catalysed by APOA1; WikiPathways WP5304)
13. [Nascent HDL] -> [HDL] (WikiPathways WP5304)
14. [HDL] -> [VLDL] (WikiPathways WP5304)
15. [VLDL] -> [IDL] (WikiPathways WP5304)
16. [IDL] -> [LDL] (WikiPathways WP5304)
17. [LDL] -> [LP(a)] (WikiPathways WP5304)
18. [LDL] -> [LDL] (catalysed by LDLR:PCSK9 complex, SORT1, [Endocytosis], LDLRAP1:APOB:LDLR complex; Source: KEGG Pathway map04979)
19. [LDL] -> Cholesterol ester
20. Long-chain fatty acid binds Long-chain fatty acid:CD36 complex (PMID 12856180)
21. Long-chain fatty acid -> Long-chain fatty acid (catalysed by [Diffusion]; PMID 18477307)
22. Long-chain fatty acid -> Fatty acyl-CoA (also taking part, side not shown in the drawing: CoA; catalysed by LACs (ACSL1, ACSL3, ACSL4, ACSL5, ACSL6); PMID 12856180, 18477307)
23. Long-chain fatty acid binds Long-chain fatty acid:FABP complex (catalysed by Fatty acid binding protein (FABP2, FABP3, FABP5 (IL2RB), FABP1, FABP4); WikiPathways WP5061; PMID 12856180)
24. Fatty acyl-CoA binds DBI:Fatty acyl-CoA complex (catalysed by DBI; PMID 12856180)
25. LDLRAP1:APOB:LDLR complex => degradation (catalysed by MYLIP; Source: KEGG Pathway map04979)
26. Long-chain fatty acid => Long-chain fatty acid (catalysed by CD36; PMID 12856180, 18477307)
27. Long-chain fatty acid => Long-chain fatty acid (catalysed by Long-chain fatty acid:SLC27A2:SLC27A4:SLC27A3:SLC27A5:SLC27A1 complex; PMID 12856180)
28. CD36 is linked to Long-chain fatty acid:CD36 complex
29. LRPAP1 modifies LRP1 (WikiPathways WP5304)
30. LDLR:PCSK9 complex -> degradation
31. LDLR => LDLR (inhibited by PCSK9; Source: KEGG Pathway map04979)
32. Long-chain fatty acid -> [Mitochondrial beta-oxidation] (catalysed by FABP)
33. Long-chain fatty acid -> [Peroxisomal beta-oxidation] (catalysed by FABP)
34. Long-chain fatty acid -> [Microsomal omega-oxidation] (catalysed by FABP)
35. Fatty acyl-CoA -> [Mitochondrial beta-oxidation] (catalysed by DBI)
36. Fatty acyl-CoA -> [Peroxisomal beta-oxidation] (catalysed by DBI)
37. Fatty acyl-CoA -> [Microsomal omega-oxidation] (catalysed by DBI)
38. [VLDL] -> [VLDL] (catalysed by SORT1; WikiPathways WP5304)
39. [Cholesterol biosynthesis] -> Cholesterol
40. Phospholipids => Phospholipids (catalysed by MTTP; PMID 18477307)
41. Triacylglycerol => Triacylglycerol (catalysed by MTTP; PMID 18477307)
42. Cholesterol ester => Cholesterol ester (catalysed by MTTP; PMID 18477307)
43. [LP(a)] -> [LP(a)] (catalysed by [Secretion]; WikiPathways WP5304)
44. [Chylomicron] -> [Nascent HDL] (WikiPathways WP5304)
45. [Chylomicron] -> [Chylomicron remnant] (WikiPathways WP5304)

Also drawn, without a connecting line: Cholesterol ester; Phospholipid; Triacylglycerol; Phospholipids; APOB

Gene products (48): APOB, APOE, APOC1, APOA1, APOA2, LRPAP1, SORT1, MYLIP, DBI, LIPA, NPC2, TSPO, LCAT, SCARB1, ABCA1, MTTP, APOA4, LPA, APOC2, APOC3, LDLRAP1, LDLR, PCSK9, LRP1, SLC27A2, SLC27A4, SLC27A3, SLC27A5, SLC27A1, STARD3, VDAC1, VAPA, NPC1, OSBPL5, ACSL1, ACSL3, ACSL4, ACSL5, ACSL6, FABP2, FABP3, IL2RB, FABP1, FABP4, SOAT1, SOAT2, CD36, STAR

Small molecules: Long-chain fatty acid, Fatty acyl-CoA, Cholesterol ester, Triacylglycerol, Phospholipids, Phospholipid, Cholesterol, CoA

Pathway name: Fatty acid and lipoprotein transport in hepatocytes
Organism: Homo sapiens. WikiPathways WP5323.
Classified as: hepatocyte; centrilobular region hepatocyte; classic metabolic pathway

This model was constructed integrating the Fatty acid transporters (Homo sapiens) metapathway (WP5061), the Cholesterol metabolism (Homo sapiens) (WP5304) and the KEGG Cholesterol metabolism pathway (map04979) as well as information from the literature.

Linked pathways: Mitochondrial beta-oxidation; Peroxisomal beta-oxidation; Microsomal omega-oxidation; Cholesterol biosynthesis; Diffusion; Endocytosis; Cell membranes; Secretion; LDL; Chylomicron; Chylomicron remnant; Nascent HDL; HDL; VLDL; IDL; LP(a)
Diagram labels: HDL; Chylomicron remnant; LDL; Extracellular matrix; Membrane; Lysosome; Endosome; Hepatocyte; Mitochondrion; VLDL; Lipid droplet; Endoplasmic reticulum; Cytosol; Nascent HDL; LP(a); IDL; Chylomicron
Notes on components:
- [Mitochondrial beta-oxidation]: A fatty acid oxidation process that results in the complete oxidation of a long-chain fatty acid. Fatty acid beta-oxidation begins with the addition of coenzyme A to a fatty acid, and occurs by successive cycles of reactions during each of which the fatty acid is shortened by a two-carbon fragment removed as acetyl coenzyme A; the cycle continues until only two or three carbons remain (as acetyl-CoA or propionyl-CoA respectively).
- [Peroxisomal beta-oxidation]: A fatty acid oxidation process that results in the complete oxidation of a long-chain fatty acid. Fatty acid beta-oxidation begins with the addition of coenzyme A to a fatty acid, and occurs by successive cycles of reactions during each of which the fatty acid is shortened by a two-carbon fragment removed as acetyl coenzyme A; the cycle continues until only two or three carbons remain (as acetyl-CoA or propionyl-CoA respectively).
- [Microsomal omega-oxidation]: A fatty acid oxidation process in which the methyl group at the end of the fatty acid molecule (the omega carbon) is first oxidized to a hydroxyl group, then to an oxo group, and finally to a carboxyl group. The long chain dicarboxylates derived from omega-oxidation then enter the beta-oxidation pathway for further degradation.
- [Cholesterol biosynthesis]: The chemical reactions and pathways resulting in the formation of cholesterol, cholest-5-en-3 beta-ol, the principal sterol of vertebrates and the precursor of many steroids, including bile acids and steroid hormones.
- [Diffusion]: Enables the transfer of a single solute from one side of a membrane to the other by a mechanism involving conformational change, either by facilitated diffusion or in a membrane potential dependent process if the solute is charged.
- [Endocytosis]: A vesicle-mediated transport process in which cells take up external materials or membrane constituents by the invagination of a small region of the plasma membrane to form a new membrane-bounded vesicle.
- [Cell membranes]: A cellular process that results in the biosynthesis of constituent macromolecules, assembly, and arrangement of constituent parts of a membrane.
- DBI: ACBP acyl-CoA binding protein Approved symbol: DBI Previous names: diazepam binding inhibitor (GABA receptor modulator, acyl-Coenzyme A binding protein) https://www.genenames.org/data/gene-symbol-report/#!/hgnc_id/HGNC:2690
- [LDL]: A lipoprotein particle, rich in cholesterol esters and low in triglycerides that is typically composed of APOB100 and APOE and has a density of 1.02-1.06 g/ml and a diameter of between 20-25 nm. LDL particles are formed from VLDL particles (via IDL) by the loss of triglyceride and gain of cholesterol ester. They transport endogenous cholesterol (and to some extent triglycerides) from peripheral tissues back to the liver.
- [Chylomicron]: A large lipoprotein particle (diameter 75-1200 nm) composed of a central core of triglycerides and cholesterol surrounded by a protein-phospholipid coating. The proteins include one molecule of apolipoprotein B-48 and may include a variety of apolipoproteins, including APOAs, APOCs and APOE. Chylomicrons are found in blood or lymph and carry lipids from the intestines into other body tissues.
- [Chylomicron remnant]: A lipoprotein particle that is derived from a mature chylomicron particle by the removal of triglycerides from the chylomicron core by lipoprotein lipase and the subsequent loss of surface components. It characteristically contains apolipoprotein E (APOE) and is cleared from the blood by the liver.
- [Nascent HDL]: A lipoprotein particle with a high density (typically 1.063-1.21 g/ml) and a diameter of 5-10 nm that contains APOAs and may contain APOCs and APOE; found in blood and carries lipids from body tissues to the liver as part of the reverse cholesterol transport process.
- [HDL]: A lipoprotein particle with a high density (typically 1.063-1.21 g/ml) and a diameter of 5-10 nm that contains APOAs and may contain APOCs and APOE; found in blood and carries lipids from body tissues to the liver as part of the reverse cholesterol transport process.
- [VLDL]: A triglyceride-rich lipoprotein particle that is typically composed of APOB100, APOE and APOCs and has a density of about 1.006 g/ml and a diameter of between 20-80 nm. It is found in blood and transports endogenous products (newly synthesized cholesterol and triglycerides) from the liver.
- [IDL]: A triglyceride-rich lipoprotein particle that typically contains APOB100, APOE and APOCs and has a density of 1.006-1.019 g/ml and a diameter of between 25-30 nm. IDL particles are found in blood and are formed by the delipidation of very-low-density lipoprotein particles (VLDL). IDL particles are removed from blood by the liver, following binding to the APOE receptor, or are converted to low-density lipoprotein (LDL).
Literature for components:
- [Diffusion]: PMID 18477307
- DBI: PMID 18477307
- MTTP: PMID 18477307
- CD36: PMID 18477307
References:
- Stahl A (2004) A current review of fatty acid transport proteins (SLC27). Pflugers Arch. PMID 12856180
- Nguyen P et al. (2008) Liver lipid metabolism. J Anim Physiol Anim Nutr (Berl). PMID 18477307